Organism: Bacteroides fragilis (strain ATCC 25285 / DSM 2151 / CCUG 4856 / JCM 11019 / LMG 10263 / NCTC 9343 / Onslow / VPI 2553 / EN-2)

Sub-pathway: 7,8-dihydroneopterin triphosphate from GTP
Step 1 of 1: GTP cyclohydrolase 1, gene folE (BF3727), UniProt Q5L925, EC 3.5.4.16
  GTP + H2O = 7,8-dihydroneopterin 3'-triphosphate + formate + H(+) [RHEA:17473]
  Evidence for the pathway: by sequence model

Pathway: 7,8-dihydroneopterin triphosphate biosynthesis (cofactor biosynthesis) in Bacteroides fragilis (strain ATCC 25285 / DSM 2151 / CCUG 4856 / JCM 11019 / LMG 10263 / NCTC 9343 / Onslow / VPI 2553 / EN-2).
